MNXR161314: Phospholipid: diacylglycerol acyltransferase (16:1(9Z)/20:5(5Z,8Z,11Z,14Z,17Z)/18:2(9Z,12Z))

Reaction: 1,2-Diacyl-sn-glycerol(16:1(9Z)/20:5(5Z,8Z,11Z,14Z,17Z)) (MNXM1091529) + Phosphatidylcholine(20:5(5Z,8Z,11Z,14Z,17Z)/18:2(9Z,12Z)) (MNXM1093799) = 1-20:5(5Z,8Z,11Z,14Z,17Z)-2-lysophosphatidylcholine (MNXM1091654) + Triacylglycerol (16:1(9Z)/20:5(5Z,8Z,11Z,14Z,17Z)/18:2(9Z,12Z)) (MNXM1094207)
Not balanced or not checked.
Compounds:
- 1,2-Diacyl-sn-glycerol(16:1(9Z)/20:5(5Z,8Z,11Z,14Z,17Z)) (MNXM1091529; biggM:12dgr1619Z205n3)
- Phosphatidylcholine(20:5(5Z,8Z,11Z,14Z,17Z)/18:2(9Z,12Z)) (MNXM1093799; biggM:pc205n3182n6)
- 1-20:5(5Z,8Z,11Z,14Z,17Z)-2-lysophosphatidylcholine (MNXM1091654; biggM:1agpc205)
- Triacylglycerol (16:1(9Z)/20:5(5Z,8Z,11Z,14Z,17Z)/18:2(9Z,12Z)) (MNXM1094207; biggM:tag1619Z205n3182n6)

The same reaction in each source database:
- BiGG PLDAGAT_HDE_EPA_LNA_PC_7_c (Phospholipid: diacylglycerol acyltransferase (16:1(9Z)/20:5(5Z,8Z,11Z,14Z,17Z)/18:2(9Z,12Z))): 1-20:5(5Z,8Z,11Z,14Z,17Z)-2-lysophosphatidylcholine + Triacylglycerol (16:1(9Z)/20:5(5Z,8Z,11Z,14Z,17Z)/18:2(9Z,12Z)) = 1,2-Diacyl-sn-glycerol(16:1(9Z)/20:5(5Z,8Z,11Z,14Z,17Z)) + Phosphatidylcholine(20:5(5Z,8Z,11Z,14Z,17Z)/18:2(9Z,12Z))
